Kim2021 - Development of a Genome-Scale Metabolic Model and Phenome Analysis of the Probiotic Escherichia coli Strain Nissle 1917 (BioModels BIOMD0000001062): Cysteine and methionine metabolism
Organism: Escherichia coli
25 reactions and 31 genes.
The model assigns no subsystems; reactions are grouped by the KEGG pathway of their KEGG reaction, so a group may be only a fragment of its pathway.

- L-Homoserine + Succinyl-CoA -> O-Succinyl-L-homoserine + Coenzyme A in the cytosol. Homoserine O-succinyltransferase (EC 2.3.1.46), encoded by metA [ECOLIN_RS25515].
- L-Cysteine + O-Succinyl-L-homoserine -> L-Cystathionine + H+ + Succinate in the cytosol. O-succinylhomoserine lyase (L-cysteine) (EC 2.5.1.48), encoded by metB [ECOLIN_RS22725].
- L-Cystathionine + H2O -> L-Homocysteine + Ammonium + Pyruvate in the cytosol. Cystathionine b-lyase (EC 4.4.1.8), encoded by metC [ECOLIN_RS17315] or malY [ECOLIN_RS09050].
- 5-Methyltetrahydrofolate + L-Homocysteine -> H+ + L-Methionine + 5,6,7,8-Tetrahydrofolate in the cytosol. Methionine synthase (EC 2.1.1.13), encoded by metH [ECOLIN_RS23160] or metE [ECOLIN_RS21980].
- L-Methionine + ATP + H2O -> S-Adenosyl-L-methionine + Phosphate + Diphosphate in the cytosol. Methionine adenosyltransferase (EC 2.5.1.6), encoded by metK [ECOLIN_RS16370].
- S-Adenosyl-L-methionine + H+ -> S-Adenosylmethioninamine + CO2 in the cytosol. Adenosylmethionine decarboxylase (EC 4.1.1.50), encoded by speD [ECOLIN_RS00670].
- S-Adenosylmethioninamine + Putrescine -> 5-Methylthioadenosine + Spermidine + H+ in the cytosol. Spermidine synthase (EC 2.5.1.16), encoded by speE [ECOLIN_RS00675].
- 5-Methylthioadenosine + H2O -> 5-Methylthio-D-ribose + Adenine in the cytosol. Methylthioadenosine nucleosidase (EC 3.2.2.9, 3.2.2.16), encoded by mtn [ECOLIN_RS00885].
- 5-Methylthio-D-ribose + ATP -> 5-Methylthio-5-deoxy-D-ribose 1-phosphate + ADP + H+ in the cytosol. 5-methylthioribose kinase (EC 2.7.1.100), encoded by ECOLIN_RS27005.
- 5-Methylthio-5-deoxy-D-ribose 1-phosphate -> 5-Methylthio-5-deoxy-D-ribulose 1-phosphate in the cytosol. 5-methylthioribose-1-phosphate isomerase (EC 5.3.1.23), encoded by ECOLIN_RS27000.
- 5-Methylthio-5-deoxy-D-ribulose 1-phosphate -> 2,3-diketo-5-methylthio-1-phosphopentane + H2O in the cytosol. 5-Methylthio-5-deoxy-D-ribulose 1-phosphate dehydratase (EC 4.2.1.109), encoded by ECOLIN_RS26995.
- Acetyl-CoA + L-Serine <-> O-Acetyl-L-serine + Coenzyme A in the cytosol. Serine O-acetyltransferase (EC 2.3.1.30), encoded by cysE [ECOLIN_RS20590].
- O-Acetyl-L-serine + Hydrogen sulfide -> Acetate + L-Cysteine + H+ in the cytosol. Cysteine synthase (EC 2.5.1.47, 2.5.1.65), encoded by cysM [ECOLIN_RS13900] or cysK [ECOLIN_RS13870].
- L-Cysteine + H2O -> Hydrogen sulfide + Ammonium + Pyruvate in the cytosol. Cysteine Desulfhydrase (EC 4.4.1.28, 4.4.1.8, 4.4.1.1), encoded by metC [ECOLIN_RS17315] or tnaA [ECOLIN_RS21355].
- 2-Oxoglutarate + L-Cysteine -> L-Glutamate + Mercaptopyruvate in the cytosol. Cysteine transaminase (EC 2.6.1.3, 2.6.1.1), encoded by aspC [ECOLIN_RS04910].
- 2-keto-4-methylthiobutyrate + L-Glutamate -> 2-Oxoglutarate + L-Methionine in the cytosol. 2-keto-4-methylthiobutyrate transamination (EC 2.6.1.57, 2.6.1.5), encoded by tyrB [ECOLIN_RS23420].
- O-Acetyl-L-serine + Thiosulfate -> Acetate + S-Sulfo-L-cysteine in the cytosol. O-acetyl-L-serine sulfhydrylase (EC 2.5.1.47), encoded by cysM [ECOLIN_RS13900].
- L-Aspartate + ATP <-> 4-Phospho-L-aspartate + ADP in the cytosol. Aspartate kinase (EC 2.7.2.4), encoded by thrA [ECOLIN_RS00010] or metL [ECOLIN_RS22730] or lysC [ECOLIN_RS23235].
- L-Aspartate 4-semialdehyde + Nicotinamide adenine dinucleotide phosphate + Phosphate <-> 4-Phospho-L-aspartate + H+ + Nicotinamide adenine dinucleotide phosphate - reduced in the cytosol. Aspartate-semialdehyde dehydrogenase (EC 1.2.1.11), encoded by asd [ECOLIN_RS19645].
- S-Adenosyl-L-homocysteine + H2O -> Adenine + S-Ribosyl-L-homocysteine in the cytosol. S-adenosylhomocysteine nucleosidase (EC 3.2.2.9), encoded by mtn [ECOLIN_RS00885].
- S-Ribosyl-L-homocysteine -> 4,5-dihydroxy-2,3-pentanedione + L-Homocysteine in the cytosol. S-ribosylhomocysteine cleavage enzyme (EC 4.4.1.21), encoded by luxS [ECOLIN_RS14985].
- L-Homoserine + Nicotinamide adenine dinucleotide phosphate <-> L-Aspartate 4-semialdehyde + H+ + Nicotinamide adenine dinucleotide phosphate - reduced in the cytosol. Homoserine dehydrogenase (NADPH) (EC 1.1.1.3), encoded by metL [ECOLIN_RS22730] or thrA [ECOLIN_RS00010].
- L-Methionine Sulfoxide + Reduced thioredoxin -> H2O + L-Methionine + Oxidized thioredoxin in the cytosol. L-methionine-S-oxide reductase (EC 1.8.4.14, 1.8.4.13), encoded by (trxC [ECOLIN_RS14615] and msrA [ECOLIN_RS24500]) or (trxA [ECOLIN_RS21705] and msrA [ECOLIN_RS24500]) or (bisC [ECOLIN_RS20320] and trxC [ECOLIN_RS14615]) or (bisC [ECOLIN_RS20320] and trxA [ECOLIN_RS21705]).
- 3-Sulfino-L-alanine + 2 H+ -> Sulfur dioxide + L-Alanine in the cytosol. L-cysteine sulfinic acid desulfurase (EC 4.1.1.12, 4.4.1.1), encoded by csdA [ECOLIN_RS15660] or sufS [ECOLIN_RS09395].
- D-Cysteine + H2O -> Hydrogen sulfide + Ammonium + Pyruvate in the cytosol. D-cysteine desulfhydrase (EC 4.4.1.15), encoded by dcyD [ECOLIN_RS10930].